Organism: Bos taurus
Type: enzyme
General function: Involved in sugar binding
Specific function: Might act as an inhibitor of spontaneous calcium carbonate precipitation.

## Associated metabolites
Sucrose; Calcium; Hydrogen carbonate

Protein: Lithostathine (gene PTP, UniProt P23132, BMDBP02079)